Relations of Homo sapiens PGAM1 in PathBank, through Pathway Commons
The pairs below are inferred automatically from reactions and complexes. Any citations are for those, not for the pair itself.

PGAM1 catalyses a step that follows the step catalysed by GLYCTK [PMID 2543188]; PHGDH.
PGAM1 catalyses a step that precedes the step catalysed by GLYCTK; PHGDH [PMID 254224, 2543188, 10713460, 11751922, 15949708, 17052986 and 2 more].